LexA - Ralstonia
Ralstonia, RegPrecise 3

Biological process: SOS response
Effector: DNA damage
Regulator family: LexA
Regulator type: Transcription factor
Regulation mode: repressor
Genomes: Cupriavidus taiwanensis (16 genes); Ralstonia eutropha JMP134 (12 genes); Ralstonia metallidurans CH34 (13 genes); Ralstonia solanacearum GMI1000 (8 genes); Ralstonia eutropha H16 (13 genes); Ralstonia pickettii 12J (8 genes)
Most common sites: TACTGTTTAAACATACAGTG, TACTGTTTTTTTATACAGTA, TACTGTATAAAATCACAGCA, TACTGTATATATTTACAGTA, TACTGTATAAATATACAGTT, GACTGTATATTCGTACAGTA

Regulated gene orthologs, most conserved first:
- uvrD (ATP-dependent DNA helicase II): 6 of 6 genomes (RALTA_A0247, Reut_A0283, Rmet_0232, RS05321, H16_A0305, Rpic_4129)
- lexA (SOS-response repressor and protease LexA (EC 3.4.21.88)): 6 of 6 genomes (RALTA_A1825, Reut_A2008, Rmet_1981, RSc1304, H16_A2281, Rpic_1179)
- BPSS1334 (Conserved hypothetical protein): 6 of 6 genomes (RALTA_B0767, Reut_B3817, Rmet_1637, RS00884, H16_B0943, Rpic_4716)
- recA (Recombinase A): 6 of 6 genomes (RALTA_A0499, Reut_A0527, Rmet_0466, RSc0551, H16_A0544, Rpic_0471)
- recX (Regulatory protein RecX): 6 of 6 genomes (RALTA_A0500, Reut_A0528, Rmet_0467, RSc0552, H16_A0545, Rpic_0472)
- imuA (Predicted RecA/RadA recombinase): 6 of 6 genomes (RALTA_B0872, Reut_B4525, Rmet_4128, RS01909, H16_B1060, Rpic_4490)
- imuB (DNA polymerase-like protein PA0670): 6 of 6 genomes (RALTA_B0873, Reut_B4524, Rmet_4129, RS01908, H16_B1061, Rpic_4489)
- dnaE2 (macromolecule metabolism; macromolecule synthesis, modification; dna - replication, repair, restr./modif.): 6 of 6 genomes (RALTA_B0874, Reut_B4523, Rmet_4130, RSp0800, H16_B1062, Rpic_4488)
- uvrA (Excinuclease ABC subunit A): 4 of 6 genomes (RALTA_B1379, Reut_B4240, Rmet_4549, H16_B1571)
- H16_B2553 (Conserved hypothetical protein): 4 of 6 genomes (RALTA_B2284, Reut_B5317, Rmet_5910, H16_B2553)
- H16_A1352 (Conserved hypothetical protein): 4 of 6 genomes (RALTA_A1272, Reut_A1285, Rmet_1177, H16_A1352)
- PF06733 (DinG family ATP-dependent helicase CPE1197): 3 of 6 genomes (RALTA_B1170, Reut_B5827, H16_B1265)
- PF04055 (DNA repair photolyase): 2 of 6 genomes (Rmet_0742, H16_A0887)
- dinD (DNA-damage-inducible protein, part of SOS response): 1 of 6 genomes (RALTA_A3210)
- dinB (DNA polymerase IV (EC 2.7.7.7)): 1 of 6 genomes (Rmet_3545)
